CREBRF (Homo sapiens): relations recorded in Comparative Toxicogenomics Database
This database curates links between chemicals and genes. Its gene-to-gene pairs are inferred by rule, often only because both genes are linked to the same chemical, so the cited papers may not show a direct effect.

CREBRF has its expression controlled by INS [PMID 28628672]; NOG [PMID 27188386]; PIK3CA [PMID 20453058].
CREBRF has its state changed by AQP7 [PMID 11972053, 32406909]; AQP9 [PMID 11972053, 19341753, 32406909]; AS3MT [PMID 28537708, 32406909]; CTSL [PMID 23968587, 32406909]; GSTO1 [PMID 16930657, 32406909]; PNP [PMID 12928150, 19248796, 32406909]; SLCO1B1 [PMID 16479312, 32406909].
CREBRF is affected by (-)-demecolcine [PMID 23649840]; (-)-epigallocatechin 3-gallate [PMID 22079256]; 17beta-estradiol [PMID 31614463]; 2,2',4,4'-Tetrabromodiphenyl ether [PMID 19095052]; 3-isobutyl-1-methyl-7H-xanthine [PMID 28628672]; 5-aza-2'-deoxycytidine [PMID 23300844]; Arsenic [PMID 32525701]; Copper [PMID 20971185]; Delta(9)-tetrahydrocannabinol [PMID 16597638]; Didecyldimethylammonium [PMID 32763356]; Lactic Acid [PMID 30851411]; N(alpha)-methyl-L-tryptophan [PMID 31054353]; Vincristine [PMID 23649840]; Zinc deficiency [PMID 18593933]; acrylamide [PMID 32763439]; aflatoxin B1 [PMID 27153756]; all-trans-retinoic acid [PMID 33167477]; antimycin A [PMID 33512557]; arsenite(3-) [PMID 32406909]; avobenzone [PMID 31016361]; benzo[a]pyrene [PMID 27901495, 30157460]; bisphenol A [PMID 25181051, 28628672, 29275510, 33296240]; cadmium dichloride [PMID 26314618]; cisplatin [PMID 23300844]; copper(II) sulfate [PMID 19549813].
CREBRF is affected by crocidolite asbestos [PMID 18687144]; crotonaldehyde [PMID 20471460]; cyclosporin A [PMID 20106945]; deguelin [PMID 33512557]; dexamethasone [PMID 28628672]; diallyl trisulfide [PMID 34995734]; dioxygen [PMID 24236059]; dorsomorphin [PMID 27188386]; doxorubicin [PMID 29803840]; entinostat [PMID 26272509, 27188386]; ethyl methanesulfonate [PMID 23649840]; fenpyroximate [PMID 33512557]; formaldehyde [PMID 23649840]; hydrogen peroxide [PMID 20044591]; indometacin [PMID 28628672]; iron dichloride [PMID 35984750]; leflunomide [PMID 28988120]; methyl methanesulfonate [PMID 23649840]; methylarsonous acid [PMID 23487506]; methylmercury chloride [PMID 28001369]; methylparaben [PMID 31745603]; naphthoquinone [PMID 23811387]; nickel atom [PMID 25583101]; nickel dichloride [PMID 21455298]; niclosamide [PMID 36318118].
CREBRF is affected by paracetamol [PMID 26690555]; paraquat [PMID 35182771]; perfluorononanoic acid [PMID 32588087]; potassium chromate [PMID 22079256]; quinolin-8-ol [PMID 21632981]; silicon dioxide [PMID 25895662]; sirolimus [PMID 25307878]; sodium arsenite [PMID 28595984, 34032870]; sunitinib [PMID 31533062]; tebufenpyrad [PMID 33512557]; testosterone [PMID 33359661]; thalidomide [PMID 20525221]; tris(2-butoxyethyl) phosphate [PMID 29024780]; tunicamycin [PMID 22378314]; urethane [PMID 28818685]; valproic acid [PMID 23179753, 24383497, 25192806, 25979313, 26272509, 27188386 and 2 more].
CREBRF is in a complex with G3BP1.